Organism: Bacillus subtilis subsp. subtilis str. 168
Source: RegPrecise 3
Regulator type: Transcription factor
Regulation mode: repressor (activator)
Size: 2 genes in 1 operons
Method: comparative genomics reconstruction; positions are relative to the first gene's start codon

Regulated operons:
Operon gabT-gabD
  Site: TACCAT-(13)-TTGGTA-(10)-TACCAA at -86 (score 12.5)
  gabT (BSU03900): Gamma-aminobutyrate:alpha-ketoglutarate aminotransferase (EC 2.6.1.19)
  gabD (BSU03910): Succinate-semialdehyde dehydrogenase [NADP+] (EC 1.2.1.16)

Regulon: GabR regulon
Biological process: Gamma-aminobutyrate utilization
Effector: Pyridoxal-5-phosphate; Gamma-aminobutyric acid
Regulator family: GntR/MocR
Regulator locus tag: BSU03890
Regulog: GabR - Bacillales
